# Abca4, ATP-binding cassette, sub-family A (ABC1), member 4 (Mus musculus)

Lipid-related gene in the LIPID MAPS Proteome Database (LMP001405). Gene ID 11304. UniProt O35600.

Synonyms: AW050280; Abc10; Abcr; D430003I15Rik; RmP
Map Location: 3 G1 3 52.94 cM
Summary: The membrane-associated protein encoded by this gene is a member of the superfamily of ATP-binding cassette (ABC) transporters. ABC proteins transport various molecules across extra- and intracellular membranes. ABC genes are divided into seven distinct subfamilies (ABC1, MDR/TAP, MRP, ALD, OABP, GCN20, White). This protein is a member of the ABC1 subfamily. Members of the ABC1 subfamily comprise the only major ABC subfamily found exclusively in multicellular eukaryotes. This protein was the first of the ABC transporters to be observed in photoreceptors and may play a role in the photoresponse. Mutations in the human gene are found in patients diagnosed with Stargardt disease and are associated with retinitis pigmentosa-19 and macular degeneration age-related 2. [provided by RefSeq, Jul 2008]
Disruption Phenotype: Delayed dark adaptation but normal final rod threshold. {ECO:0000269 PubMed:10412977}.
Function: In the visual cycle, acts as an inward-directed retinoid flipase, retinoid substrates imported by ABCA4 from the extracellular or intradiscal (rod) membrane surfaces to the cytoplasmic membrane surface are all-trans-retinaldehyde (ATR) and N-retinyl-phosphatidyl-ethanolamine (NR-PE). Once transported to the cytoplasmic surface, ATR is reduced to vitamin A by trans- retinol dehydrogenase (tRDH) and then transferred to the retinal pigment epithelium (RPE) where it is converted to 11-cis-retinal. May play a role in photoresponse, removing ATR/NR-PE from the extracellular photoreceptor surfaces during bleach recovery (By similarity). {ECO:0000250}.
Similarity: Belongs to the ABC transporter superfamily. ABCA family. {ECO:0000305}.
Similarity: Contains 2 ABC transporter domains. {ECO:0000255 PROSITE-ProRule:PRU00434}.
Subcellular Location: Membrane {ECO:0000250}; Multi-pass membrane protein {ECO:0000250}. Note=Localized to outer segment disk edges of rods and cones, with around one million copies/photoreceptor. {ECO:0000250}.
Tissue Specificity: Retinal-specific. Seems to be exclusively found in the rims of rod photoreceptor cells.
KEGG pathways: ABC transporters
Reactome pathways: ABC-family proteins mediated transport; The canonical retinoid cycle in rods (twilight vision)
GO function: ATPase activity, coupled to transmembrane movement of substances (TAS); ATP binding (IEA); phospholipid-translocating ATPase activity (IMP); phospholipid transporter activity (IMP)
GO process: phospholipid transfer to membrane (IMP); phospholipid translocation (IMP); photoreceptor cell maintenance (IMP); response to stimulus (IEA); transmembrane transport (TAS); visual perception (IMP)
GO component: integral component of plasma membrane (TAS)
Domains: AAA+ ATPase domain; ABC transporter A, ABCA; ABC transporter, conserved site; ABC_transporter-like; P-loop containing nucleoside triphosphate hydrolase; Retinal-specific ATP-binding cassette transporter